One subsystem of OptFlux repository model iRsp1095, a genome-scale metabolic model of an organism that the file does not name: 28 reactions.

- 2 Acetyl-CoA ⇌ Acetoacetyl-CoA + CoA in the cytosol. thiolase, no gene assigned.
- Acetyl-CoA + Hexanoyl-CoA ⇌ 3-Oxooctanoyl-CoA + CoA in the cytosol. thiolase, no gene assigned.
- (S)-Hydroxyoctanoyl-CoA + NAD ⇌ H + 3-Oxooctanoyl-CoA + NADH in the cytosol. 3-hydroxyacyl-CoA dehydrogenase / short chain enoyl-CoA hydratase, no gene assigned.
- Acetyl-CoA + Butanoyl-CoA ⇌ 3-Oxohexanoyl-CoA + CoA in the cytosol. thiolase, no gene assigned.
- NAD + (S)-Hydroxyhexanoyl-CoA ⇌ 3-Oxohexanoyl-CoA + H + NADH in the cytosol. 3-hydroxyacyl-CoA dehydrogenase / short chain enoyl-CoA hydratase, no gene assigned.
- Decanoyl-CoA + Acetyl-CoA ⇌ 3-Oxododecanoyl-CoA + CoA in the cytosol. thiolase, no gene assigned.
- (S)-3-Hydroxydodecanoyl-CoA + NAD ⇌ H + NADH + 3-Oxododecanoyl-CoA in the cytosol. 3-hydroxyacyl-CoA dehydrogenase / short chain enoyl-CoA hydratase, no gene assigned.
- Acetyl-CoA + Octanoyl-CoA ⇌ 3-Oxodecanoyl-CoA + CoA in the cytosol. thiolase, no gene assigned.
- (S)-Hydroxydecanoyl-CoA + NAD ⇌ H + 3-Oxodecanoyl-CoA + NADH in the cytosol. 3-hydroxyacyl-CoA dehydrogenase / short chain enoyl-CoA hydratase, no gene assigned.
- Tetradecanoyl-CoA + Acetyl-CoA ⇌ 3-Oxopalmitoyl-CoA + CoA in the cytosol. thiolase, no gene assigned.
- (S)-3-Hydroxyhexadecanoyl-CoA + NAD ⇌ 3-Oxopalmitoyl-CoA + H + NADH in the cytosol. 3-hydroxyacyl-CoA dehydrogenase / short chain enoyl-CoA hydratase, no gene assigned.
- Lauroyl-CoA + Acetyl-CoA ⇌ 3-Oxotetradecanoyl-CoA + CoA in the cytosol. thiolase, no gene assigned.
- (S)-3-Hydroxytetradecanoyl-CoA + NAD ⇌ 3-Oxotetradecanoyl-CoA + H + NADH in the cytosol. 3-hydroxyacyl-CoA dehydrogenase / short chain enoyl-CoA hydratase, no gene assigned.
- Acetyl-CoA + Propanoyl-CoA ⇌ 2-Methylacetoacetyl-CoA + CoA in the cytosol. thiolase, no gene assigned.
- 5-Methylhex-4-enoyl-CoA + Acetyl-CoA ⇌ 7-Methyl-3-oxo-6-octenoyl-CoA + CoA in the cytosol. thiolase, no gene assigned.
- 3-Hydroxypropionyl-CoA ⇌ Propenoyl-CoA + H2O in the cytosol. enoyl-CoA hydratase, no gene assigned.
- (2S,3S)-3-Hydroxy-2-methylbutanoyl-CoA ⇌ H + 2-Methylbut-2-enoyl-CoA + H2O in the cytosol. enoyl-CoA hydratase, no gene assigned.
- 3-Hydroxy-5-methylhex-4-enoyl-CoA ⇌ H2O + (2E)-5-Methylhexa-2,4-dienoyl-CoA in the cytosol. enoyl-CoA hydratase, no gene assigned.
- (S)-3-Hydroxyhexadecanoyl-CoA ⇌ trans-Hexadec-2-enoyl-CoA + H2O in the cytosol. enoyl-CoA hydratase, no gene assigned.
- (S)-3-Hydroxytetradecanoyl-CoA ⇌ H2O + trans-Tetradec-2-enoyl-CoA in the cytosol. enoyl-CoA hydratase, no gene assigned.
- (S)-3-Hydroxydodecanoyl-CoA ⇌ H2O + 2-trans-Dodecenoyl-CoA in the cytosol. enoyl-CoA hydratase, no gene assigned.
- (S)-Hydroxydecanoyl-CoA ⇌ H2O + trans-Dec-2-enoyl-CoA in the cytosol. enoyl-CoA hydratase, no gene assigned.
- (S)-3-Hydroxyisobutyryl-CoA ⇌ H2O + 2-Methylprop-2-enoyl-CoA in the cytosol. enoyl-CoA hydratase, no gene assigned.
- (S)-Hydroxyhexanoyl-CoA ⇌ trans-Hex-2-enoyl-CoA + H2O in the cytosol. enoyl-CoA hydratase, no gene assigned.
- (S)-Hydroxyoctanoyl-CoA ⇌ trans-Oct-2-enoyl-CoA + H2O in the cytosol. enoyl-CoA hydratase, no gene assigned.
- 3-Hydroxyisovaleryl-CoA ⇌ H2O + 3-Methylcrotonyl-CoA in the cytosol. enoyl-CoA hydratase, no gene assigned.
- Acetyl-CoA + 3-Methylcrotonyl-CoA ⇌ 5-Methyl-3-oxo-4-hexenoyl-CoA + CoA in the cytosol. thiolase, no gene assigned.
- (S)-3-Hydroxybutanoyl-CoA → Crotonoyl-CoA + H2O in the cytosol. enoyl-CoA hydratase, no gene assigned.

Subsystem: Fatty acid metabolism